MNXR184648: reaction in the MetaNetX namespace

Reaction: S-adenosyl-L-homocysteine + Histone N6-methyl-L-lysine = S-adenosyl-L-methionine + BCCP-monomers
Not balanced or not checked.
Compounds:
- S-adenosyl-L-homocysteine (MNXM1102167; chebi:57856), C14H20N6O5S, charge 0, SMILES NC1=NC=NC2=C1N=CN2[C@@H]1O[C@H](CSCC[C@H]([NH3+])C(=O)[O-])[C@@H](O)[C@H]1O
- Histone N6-methyl-L-lysine (MNXM1669; keggC:C03702), C8H15N3O2*2, charge 0, SMILES [*]NC(=O)[C@H](CCCCNC)NC([*])=O
- S-adenosyl-L-methionine (MNXM1363767; chebi:59789), C15H23N6O5S, charge 1, SMILES C[S+](CC[C@H]([NH3+])C(=O)[O-])C[C@H]1O[C@@H](N2C=NC3=C2N=CN=C3N)[C@H](O)[C@@H]1O
- BCCP-monomers (MNXM16230; seedM:cpd22422), C6H14N2O*2, charge 2, SMILES [*][NH2+][C@@H](CCCC[NH3+])C([*])=O
EC numbers: 2.1.1.43 (Transferred entry: 2.1.1.354)

The same reaction in each source database:
- ModelSEED rxn42504: S-Adenosyl-L-methionine + BCCP-monomers = S-Adenosyl-homocysteine + H+ + Histone N6-methyl-L-lysine
